TUFM: innate immunity interactions
Curated in InnateDB. Organism: Homo sapiens.

ADRB2 physically associates with TUFM (physical association). coimmunoprecipitation, epithelial cell, embryonic kidney cell line, PMID 23798571
CDK2 physically associates with TUFM (physical association). coimmunoprecipitation, embryonic stem cell line, PMID 21319273
RNF2 (RING1B) physically associates with TUFM (physical association). anti bait coimmunoprecipitation, epithelial cell, prostate gland, PMID 24457600